Chrm3 (MGI:MGI:88398)
GO-CAM causal activity model. Organism: Mus musculus.

Annotated activities:
- Chrm3 acts causally upstream of or within smooth muscle contraction [PMID 10944224]
- Chrm3 acts causally upstream of or within saliva secretion [PMID 10944224]
- Chrm3 acts causally upstream of or within positive regulation of smooth muscle contraction [PMID 12925702]
- Chrm3 acts causally upstream of or within synaptic transmission, cholinergic [PMID 10944224]